TRiC
Type: complex
Organism: Homo sapiens
Identifier: SIGNOR-C539
Members: TCP1, CCT6A, CCT5, CCT3, CCT8, CCT4, CCT2, CCT7

Curated causal relations that act on it:
1. USP25 (Ubiquitin carboxyl-terminal hydrolase 25) stabilizes TRiC (complex) by deubiquitination.
  Evidence (PMID 25755282; Homo sapiens, HEK-293 cell): Here, we report that USP25 is a novel TRiC interacting protein that is also phosphorylated by VRK2. USP25 catalyzed deubiquitination of the TRiC protein and stabilized the chaperonin, thereby reducing accumulation of misfolded polyglutamine protein aggregates. Notably, USP25 deubiquitinating activity was suppressed when VRK2 phosphorylated the Thr(680), Thr(727), and Ser(745) residues.
2. VRK2 (Serine/threonine-protein kinase VRK2) destabilizes TRiC (complex) by binding.
  Evidence (PMID 24298020; Homo sapiens, HEK-293 cell): Here, we propose that vaccinia-related kinase 2 (VRK2) is a critical enzyme that negatively regulates TRiC. In mammalian cells, overexpression of wild-type VRK2 decreased endogenous TRiC protein levels by promoting TRiC ubiquitination, but a VRK2 kinase-dead mutant did not.The VRK2-mediated reduction of TRiC protein levels was subsequent to the recruitment of COP1 E3 ligase. Among the members of the COP1 E3 ligase complex, VRK2 interacted with RBX1 and increased E3 ligase activity on TRiC in vitro. Taken together, these results demonstrate that VRK2 is crucial to regulate the ubiquitination-proteosomal degradation of TRiC, which controls folding of polyglutamine proteins involved in Huntington's disease.COP1 functions as an E3 ligase by forming a supercomplex that also includes heterodimeric substrate receptor DET1, adaptor DDB1, scaffold Cul4A, and RBX1 to recruit the E2 enzyme.The results suggest that VRK2 enables the COP1 complex to efficiently attach ubiquitin on the CCT4 by providing a close interaction between CCT4 and the COP1 complex.
3. DCX DET1-COP1 (complex: RBX1, CUL4A, DDB1, DET1, COP1) destabilizes TRiC (complex) by polyubiquitination.
  Evidence (PMID 24298020; Homo sapiens, HEK-293 cell): Here, we propose that vaccinia-related kinase 2 (VRK2) is a critical enzyme that negatively regulates TRiC. In mammalian cells, overexpression of wild-type VRK2 decreased endogenous TRiC protein levels by promoting TRiC ubiquitination, but a VRK2 kinase-dead mutant did not.The VRK2-mediated reduction of TRiC protein levels was subsequent to the recruitment of COP1 E3 ligase. Among the members of the COP1 E3 ligase complex, VRK2 interacted with RBX1 and increased E3 ligase activity on TRiC in vitro. Taken together, these results demonstrate that VRK2 is crucial to regulate the ubiquitination-proteosomal degradation of TRiC, which controls folding of polyglutamine proteins involved in Huntington's disease.COP1 functions as an E3 ligase by forming a supercomplex that also includes heterodimeric substrate receptor DET1, adaptor DDB1, scaffold Cul4A, and RBX1 to recruit the E2 enzyme
4. CCT2 (T-complex protein 1 subunit beta) is a component of TRiC (complex).
  Evidence (PMID 36185250; Homo sapiens): Mammalian cells contain an evolutionarily conserved type II chaperonin called chaperonin containing tailless complex polypeptide 1 (CCT) or tailless complex polypeptide 1 ring complex (TRiC). The CCT complex is composed of eight subunits [CCT1-8 (yeast) or CCTα-θ (mammals)] and folds substrates needed for cell invasion and proliferation, such as actin, tubulin, and cell division cycle protein 20 homolog (cdc20), as well as oncoproteins like signal transducer and activator of transcription 3 (STAT3), Kirsten rat sarcoma viral oncogene homolog (KRAS), and Myelocytomatosis (MYC).
5. CCT3 (T-complex protein 1 subunit gamma) is a component of TRiC (complex).
  Evidence (PMID 36185250; Homo sapiens): Mammalian cells contain an evolutionarily conserved type II chaperonin called chaperonin containing tailless complex polypeptide 1 (CCT) or tailless complex polypeptide 1 ring complex (TRiC). The CCT complex is composed of eight subunits [CCT1-8 (yeast) or CCTα-θ (mammals)] and folds substrates needed for cell invasion and proliferation, such as actin, tubulin, and cell division cycle protein 20 homolog (cdc20), as well as oncoproteins like signal transducer and activator of transcription 3 (STAT3), Kirsten rat sarcoma viral oncogene homolog (KRAS), and Myelocytomatosis (MYC).
6. CCT4 (T-complex protein 1 subunit delta) is a component of TRiC (complex).
  Evidence (PMID 36185250; Homo sapiens): Mammalian cells contain an evolutionarily conserved type II chaperonin called chaperonin containing tailless complex polypeptide 1 (CCT) or tailless complex polypeptide 1 ring complex (TRiC). The CCT complex is composed of eight subunits [CCT1-8 (yeast) or CCTα-θ (mammals)] and folds substrates needed for cell invasion and proliferation, such as actin, tubulin, and cell division cycle protein 20 homolog (cdc20), as well as oncoproteins like signal transducer and activator of transcription 3 (STAT3), Kirsten rat sarcoma viral oncogene homolog (KRAS), and Myelocytomatosis (MYC).
7. CCT5 (T-complex protein 1 subunit epsilon) is a component of TRiC (complex).
  Evidence (PMID 36185250; Homo sapiens): Mammalian cells contain an evolutionarily conserved type II chaperonin called chaperonin containing tailless complex polypeptide 1 (CCT) or tailless complex polypeptide 1 ring complex (TRiC). The CCT complex is composed of eight subunits [CCT1-8 (yeast) or CCTα-θ (mammals)] and folds substrates needed for cell invasion and proliferation, such as actin, tubulin, and cell division cycle protein 20 homolog (cdc20), as well as oncoproteins like signal transducer and activator of transcription 3 (STAT3), Kirsten rat sarcoma viral oncogene homolog (KRAS), and Myelocytomatosis (MYC).
8. CCT6A (T-complex protein 1 subunit zeta) is a component of TRiC (complex).
  Evidence (PMID 36185250; Homo sapiens): Mammalian cells contain an evolutionarily conserved type II chaperonin called chaperonin containing tailless complex polypeptide 1 (CCT) or tailless complex polypeptide 1 ring complex (TRiC). The CCT complex is composed of eight subunits [CCT1-8 (yeast) or CCTα-θ (mammals)] and folds substrates needed for cell invasion and proliferation, such as actin, tubulin, and cell division cycle protein 20 homolog (cdc20), as well as oncoproteins like signal transducer and activator of transcription 3 (STAT3), Kirsten rat sarcoma viral oncogene homolog (KRAS), and Myelocytomatosis (MYC).
9. CCT7 (T-complex protein 1 subunit eta) is a component of TRiC (complex).
  Evidence (PMID 36185250; Homo sapiens): Mammalian cells contain an evolutionarily conserved type II chaperonin called chaperonin containing tailless complex polypeptide 1 (CCT) or tailless complex polypeptide 1 ring complex (TRiC). The CCT complex is composed of eight subunits [CCT1-8 (yeast) or CCTα-θ (mammals)] and folds substrates needed for cell invasion and proliferation, such as actin, tubulin, and cell division cycle protein 20 homolog (cdc20), as well as oncoproteins like signal transducer and activator of transcription 3 (STAT3), Kirsten rat sarcoma viral oncogene homolog (KRAS), and Myelocytomatosis (MYC).
10. CCT8 (T-complex protein 1 subunit theta) is a component of TRiC (complex).
  Evidence (PMID 36185250; Homo sapiens): Mammalian cells contain an evolutionarily conserved type II chaperonin called chaperonin containing tailless complex polypeptide 1 (CCT) or tailless complex polypeptide 1 ring complex (TRiC). The CCT complex is composed of eight subunits [CCT1-8 (yeast) or CCTα-θ (mammals)] and folds substrates needed for cell invasion and proliferation, such as actin, tubulin, and cell division cycle protein 20 homolog (cdc20), as well as oncoproteins like signal transducer and activator of transcription 3 (STAT3), Kirsten rat sarcoma viral oncogene homolog (KRAS), and Myelocytomatosis (MYC).
11. TCP1 (T-complex protein 1 subunit alpha) is a component of TRiC (complex).
  Evidence (PMID 36185250; Homo sapiens): Mammalian cells contain an evolutionarily conserved type II chaperonin called chaperonin containing tailless complex polypeptide 1 (CCT) or tailless complex polypeptide 1 ring complex (TRiC). The CCT complex is composed of eight subunits [CCT1-8 (yeast) or CCTα-θ (mammals)] and folds substrates needed for cell invasion and proliferation, such as actin, tubulin, and cell division cycle protein 20 homolog (cdc20), as well as oncoproteins like signal transducer and activator of transcription 3 (STAT3), Kirsten rat sarcoma viral oncogene homolog (KRAS), and Myelocytomatosis (MYC).